Reaction: Alpha GalNAc globoside (MNXM163272) [side 1] = Alpha GalNAc globoside (MNXM163272) [side 2]
Mass and charge balanced. Transport between compartments.
Compounds:
- Alpha GalNAc globoside (MNXM163272; biggM:acgagbside_cho)

The same reaction in each source database:
- BiGG: Alpha GalNAc globoside [Golgi] = Alpha GalNAc globoside [cytosol]
- BiGG: Alpha GalNAc globoside [lysosome] = Alpha GalNAc globoside [cytosol]

Names: Acgagbside hs intracellular transport

Source identifiers: BiGG ACGAGBSIDEtg_cho, BiGG ACGAGBSIDEtl_cho
MetaNetX MNXR95232
